Canto-Encalada2022-FBA of simultaneous degradation of ammonia and pollutants (BioModels BIOMD0000001061): Fatty acid biosynthesis
Organism: Nitrosomonas europaea
19 reactions and 13 genes.
The model assigns no subsystems; reactions are grouped by the KEGG pathway of their KEGG reaction, so a group may be only a fragment of its pathway.

1. 3-hydroxyacyl-[acyl-carrier-protein] dehydratase (n-C18:0) (3HAD180), EC 2.3.1.-, 4.2.1.-, 4.2.1.61
   (R)-3-Hydroxyoctadecanoyl-[acyl-carrier protein] -> H2O + Trans-octadec-2-enoyl-[acyl-carrier protein]  (cytosol)
   Genes: ALW85_RS08890
   KEGG R07764; MetaNetX MNXR94883

2. 3-oxoacyl-[acyl-carrier-protein] reductase (n-C10:0) (3OAR100), EC 1.1.1.100, 2.3.1.-, 2.3.1.85, 2.3.1.86
   3-Oxodecanoyl-[acyl-carrier protein] + H+ + NADPH <-> (R)-3-Hydroxydecanoyl-[acyl-carrier protein] + NADP+  (cytosol)
   Genes: ALW85_RS08600
   KEGG R04534; MetaNetX MNXR94941

3. 3-hydroxyacyl-[acyl-carrier-protein] dehydratase (n-C10:0) (3HAD100), EC 2.3.1.-, 2.3.1.85, 2.3.1.86, 4.2.1.58, 4.2.1.59, 4.2.1.60, 4.2.1.61
   (R)-3-Hydroxydecanoyl-[acyl-carrier protein] -> H2O + Trans-Dec-2-enoyl-[acyl-carrier protein]  (cytosol)
   Genes: ALW85_RS08890
   KEGG R04535; MetaNetX MNXR94876

4. 3-oxoacyl-[acyl-carrier-protein] reductase (n-C12:0) (3OAR120), EC 1.1.1.100, 2.3.1.-, 2.3.1.85, 2.3.1.86
   3-Oxododecanoyl-[acyl-carrier protein] + H+ + NADPH <-> (R)-3-Hydroxydodecanoyl-[acyl-carrier protein] + NADP+  (cytosol)
   Genes: ALW85_RS08600
   KEGG R04964; MetaNetX MNXR94942

5. 3-hydroxyacyl-[acyl-carrier-protein] dehydratase (n-C12:0) (3HAD120), EC 2.3.1.-, 2.3.1.85, 2.3.1.86, 4.2.1.58, 4.2.1.59, 4.2.1.60, 4.2.1.61
   (R)-3-Hydroxydodecanoyl-[acyl-carrier protein] -> H2O + Trans-Dodec-2-enoyl-[acyl-carrier protein]  (cytosol)
   Genes: ALW85_RS08890
   KEGG R04965; MetaNetX MNXR94877

6. 3-oxoacyl-[acyl-carrier-protein] reductase (n-C14:0) (3OAR140), EC 1.1.1.100, 2.3.1.-, 2.3.1.85, 2.3.1.86
   3-Oxotetradecanoyl-[acyl-carrier protein] + H+ + NADPH <-> (R)-3-Hydroxytetradecanoyl-[acyl-carrier protein] + NADP+  (cytosol)
   Genes: ALW85_RS08600
   KEGG R04566; MetaNetX MNXR94944

7. 3-hydroxyacyl-[acyl-carrier-protein] dehydratase (n-C14:0) (3HAD140), EC 2.3.1.-, 2.3.1.85, 2.3.1.86, 4.2.1.59, 4.2.1.61
   (R)-3-Hydroxytetradecanoyl-[acyl-carrier protein] -> H2O + Trans-Tetradec-2-enoyl-[acyl-carrier protein]  (cytosol)
   Genes: ALW85_RS08890
   KEGG R04568; MetaNetX MNXR94879

8. 3-oxoacyl-[acyl-carrier-protein] reductase (n-C16:0) (3OAR160), EC 1.1.1.100, 2.3.1.-, 2.3.1.85, 2.3.1.86
   3-Oxohexadecanoyl-[acyl-carrier protein] + H+ + NADPH <-> R-3-hydroxypalmitoyl-[acyl-carrier protein] + NADP+  (cytosol)
   Genes: ALW85_RS08600
   KEGG R04543; MetaNetX MNXR94946

9. 3-hydroxyacyl-[acyl-carrier-protein] dehydratase (n-C16:0) (3HAD160), EC 2.3.1.-, 2.3.1.85, 2.3.1.86, 4.2.1.59, 4.2.1.61
   R-3-hydroxypalmitoyl-[acyl-carrier protein] -> H2O + Trans-Hexadec-2-enoyl-[acyl-carrier protein]  (cytosol)
   Genes: ALW85_RS08890
   KEGG R04544; MetaNetX MNXR94881

10. 3-oxoacyl-[acyl-carrier-protein] reductase (n-C6:0) (3OAR60), EC 1.1.1.100, 2.3.1.-, 2.3.1.85, 2.3.1.86
   3-Oxohexanoyl-[acyl-carrier protein] + H+ + NADPH <-> (R)-3-Hydroxyhexanoyl-[acyl-carrier protein] + NADP+  (cytosol)
   Genes: ALW85_RS08600
   KEGG R04953; MetaNetX MNXR94952

11. 3-hydroxyacyl-[acyl-carrier-protein] dehydratase (n-C6:0) (3HAD60), EC 2.3.1.-, 2.3.1.85, 2.3.1.86, 4.2.1.58, 4.2.1.59
   (R)-3-Hydroxyhexanoyl-[acyl-carrier protein] -> H2O + Trans-Hex-2-enoyl-[acyl-carrier protein]  (cytosol)
   Genes: ALW85_RS08890
   KEGG R04954; MetaNetX MNXR94887

12. 3-oxoacyl-[acyl-carrier-protein] reductase (n-C8:0) (3OAR80), EC 1.1.1.100, 2.3.1.-, 2.3.1.85, 2.3.1.86
   3-Oxooctanoyl-[acyl-carrier protein] + H+ + NADPH <-> (R)-3-Hydroxyoctanoyl-[acyl-carrier protein] + NADP+  (cytosol)
   Genes: ALW85_RS08600
   KEGG R04536; MetaNetX MNXR94953

13. 3-hydroxyacyl-[acyl-carrier-protein] dehydratase (n-C8:0) (3HAD80), EC 2.3.1.-, 2.3.1.85, 2.3.1.86, 4.2.1.58, 4.2.1.59, 4.2.1.61
   (R)-3-Hydroxyoctanoyl-[acyl-carrier protein] -> H2O + Trans-Oct-2-enoyl-[acyl-carrier protein]  (cytosol)
   Genes: ALW85_RS08890
   KEGG R04537; MetaNetX MNXR94888

14. Acetyl-CoA carboxylase (ACCOAC), EC 6.4.1.2
   Bicarbonate + Acetyl-CoA + ATP -> ADP + H+ + Malonyl CoA + Phosphate  (cytosol)
   Genes: ALW85_RS03420 and ALW85_RS03415 and ALW85_RS05325 and ALW85_RS03630
   Rhea 11308, 11309; KEGG R00742; MetaNetX MNXR95219

15. Malonyl-CoA-ACP transacylase (MCOATA), EC 2.3.1.-, 2.3.1.0, 2.3.1.39, 2.3.1.85, 2.3.1.86
   Acyl carrier protein + Malonyl CoA <-> CoA + Malonyl-[acyl-carrier protein]  (cytosol)
   Genes: ALW85_RS08595
   KEGG R01626; MetaNetX MNXR101421

16. Beta-ketoacyl-ACP synthase (KAS14), EC 2.3.1.-, 2.3.1.179, 2.3.1.180, 2.3.1.41, 2.3.1.85, 2.3.1.86
   Acetyl-ACP + H+ + Malonyl-[acyl-carrier protein] -> Acyl carrier protein + Acetoacetyl-ACP + CO2  (cytosol)
   Genes: ALW85_RS08610 or ALW85_RS08590
   KEGG R04355; MetaNetX MNXR100912

17. Acetyl-CoA ACP transacylase (ACOATA), EC 2.3.1.-, 2.3.1.179, 2.3.1.180, 2.3.1.38, 2.3.1.41, 2.3.1.85, 2.3.1.86
   Acyl carrier protein + Acetyl-CoA <-> Acetyl-ACP + CoA  (cytosol)
   Genes: ALW85_RS08590 or ALW85_RS08610
   KEGG R01624; MetaNetX MNXR95376

18. Beta-ketoacyl-ACP synthase (2) (KAS15), EC 2.3.1.180
   Acetyl-CoA + H+ + Malonyl-[acyl-carrier protein] -> Acetoacetyl-ACP + CO2 + CoA  (cytosol)
   Genes: ALW85_RS08610 or ALW85_RS08590
   KEGG R10707; MetaNetX MNXR100913

19. Fatty acid  CoA ligase  hexadecanoate (FACOAL160), EC 6.2.1.3
   ATP + CoA + Hexadecanoate (n-C16:0) <-> AMP + Palmitoyl-CoA (n-C16:0CoA) + Diphosphate  (cytosol)
   Genes: ALW85_RS05840 or ALW85_RS12250 or ALW85_RS11680 or ALW85_RS08090
   Rhea 30751, 30752; KEGG R01280; MetaNetX MNXR99153